Caption: Solid arrows indicate positive for the expressions of responses genes; question mark indicates uncertain factors; dashed arrow means unproved signaling pathway; Solid arrows with × represent no sharing of the related signaling pathway. YO: Y-organ, MO: mandibular organ, CA: corpora allata.
Paper: The retinoid X receptor from mud crab: new insights into its roles in ovarian development and related signaling pathway. Jie Gong, et al. Sci Rep. 2016;6:23654. PMC4806290, F8
Pathway figure: The retinoid X receptor from mud crab: new insights into its roles in ovarian development and related signaling pathway
